CACNA1B: pathway-derived functional interactions
Reactome functional interaction network. Organism: Homo sapiens.

CACNA1B is acted on by [catalysis] GNG10, GNG12, GNG13, GNG2, GNG3, GNG4, GNG5, GNG7, GNG8, GNGT1, GNGT2.
CACNA1B is functionally linked, without direction, to [same complex] CACNB3, CACNG2.